Equation: anthranilate + H(+) = aniline + CO2
Left side:
- anthranilate: CHEBI:16567; formula C7H6NO2, charge -1; SMILES Nc1ccccc1C(=O)[O-]
- H(+) [hydron]: CHEBI:15378; formula H, charge 1; SMILES [H+]
Right side:
- aniline: CHEBI:17296; formula C6H7N, charge 0; SMILES Nc1ccccc1
- CO2 [carbon dioxide]: CHEBI:16526; formula CO2, charge 0; SMILES O=C=O
Reaction SMILES (left to right): NC1=C(C(=O)[O-])C=CC=C1.[H+]>>NC1=CC=CC=C1.O=C=O
Status: approved, chemically balanced.

Enzyme classification: EC 4.1.1.24, aminobenzoate decarboxylase
Cross-references: KEGG R00990; MetaCyc RXN-7927
Comment: Published in: McCullough, W.G., Piligian, J.T. and Daniel, I.J. Enzymatic decarboxylation of three aminobenzoates. J. Am. Chem. Soc. 79 (1957) 628–630.
Rhea entry RHEA:24730.
